# hypothetical protein (PA4836)

Organism: Pseudomonas aeruginosa PAO1
Location: Cytoplasmic
General function: nicotianamine biosynthetic process
Specific function: nicotianamine synthase activity